Candidate Homo sapiens genes, from OCR of the figure and alias matching: IL1B, TNF, CTNNB1, APC
Candidate Mus musculus genes, from OCR of the figure and alias matching: am, Tnf, Ctnnb1, Apc

Caption: Schematic representation of mechanisms underlying the protective effects of IMD in attenuating amiodarone-induced oxidative stress, apoptosis, and inflammation in HUVECs.
Paper: Study on Protection of Human Umbilical Vein Endothelial Cells from Amiodarone-Induced Damage by Intermedin through Activation of Wnt/β-Catenin Signaling Pathway. Yanhong Wang, et al. Oxid Med Cell Longev. 2021;2021:8889408. PMC8382522, F9
Pathway figure: Study on Protection of Human Umbilical Vein Endothelial Cells from Amiodarone-Induced Damage by Intermedin through Activation of Wnt/Beta-Catenin Signaling Pathway
